Molecular signaling mechanisms of nicotine mediated anti-inflammatory effects
Modulatory Effects of Nicotine on neuroHIV/neuroAIDS. Haijun Han, et al. J Neuroimmune Pharmacol. 2018 Dec;13(4):467-478. PMC6375072, F1

Potential molecular signaling mechanisms of nicotine mediated anti-inflammatory effects. Nicotine binds to nicotinic acetylcholine receptor (nAChR) on the membrane activating the downstream signaling modecules. Stitumulation of nAChR triggers signaling pathways such as janus kinase 2/signal transducer and activator of transcription 3 (JAK2/STAT3), which interferes nuclear factor-κB (NF-κB) nuclear translocation and attenuates proinflammatory cytokine release. Phosphoinositol-3-kinase/Akt (PI3K/Akt) is another pathway activated by nicotine, which will decrease cell apoptosis and enhance neuronal survival. Activation of α7 nAChRs leads to increase in cAMP levels and stimulates protein kinase A (PKA), further result in cAMP response element binding protein (CREB) activation and glycogen synthase kinase 3 (GSK3) inhibition.

Candidate Homo sapiens genes, from OCR of the figure and alias matching: JAK2, STAT3, HMGB1
